Organism: Homo sapiens

Regulation collected from pathway and interaction resources:
1. UBE2I (SUMO-conjugating enzyme UBC9) inhibits [this gene product] [SPIKE; PMID 15788563]
2. Signalling regulators without a cited paper, each inhibits [this gene product]: SRY [Wang]
3. PBX1 (Pre-B-cell leukemia transcription factor 1) induces transcription of [this gene product] [ExTRI, GOA, NTNU.Curated, PAZAR, Pavlidis2021, TRRUST, DoRothEA confidence D; PMID 19799567, 22293114, 22992721]
4. MEIS1 (Homeobox protein Meis1) induces transcription of [this gene product] [ExTRI, GEREDB, NTNU.Curated, Pavlidis2021, TRRUST, DoRothEA confidence D; PMID 19799567, 22293114]
5. NFYA (Nuclear transcription factor Y subunit alpha) induces transcription of [this gene product] [NTNU.Curated, TRRUST, DoRothEA confidence D; PMID 15656994, 19799567]
6. SP1 (Transcription factor Sp1) induces transcription of [this gene product] [ExTRI, GEREDB, NTNU.Curated, TRRUST, DoRothEA confidence D; PMID 15656994, 19799567]
7. USF1 (Upstream stimulatory factor 1) induces transcription of [this gene product] [ExTRI, GEREDB, NTNU.Curated; PMID 15656994, 19799567]
8. CHD8 (ATP-dependent chromatin remodeler CHD8) represses transcription of [this gene product] [SIGNOR; PMID 32839322]
9. NFYB (Nuclear transcription factor Y subunit beta) induces transcription of [this gene product] [TRRUST, DoRothEA confidence D; PMID 19799567]
10. NFYC (Nuclear transcription factor Y subunit gamma) induces transcription of [this gene product] [TRRUST, DoRothEA confidence D; PMID 19799567]
11. TGIF1 (Homeobox protein TGIF1) represses transcription of [this gene product] [ExTRI, NTNU.Curated, TRRUST, DoRothEA confidence D; PMID 22293114]
12. hsa-miR-483-3p targets the mRNA of [this gene product] [miRTarBase; PMID 32210581]

Intercellular roles and location: intracellular

Target: SOX3
Identifier: P41225
Protein name: Transcription factor SOX-3